Responses to stimuli: biotic stimuli and stresses

Organism: Oryza sativa
Source: Plant Reactome R-OSA-9612650; GO: response to stimulus (GO:0050896)

Sub-pathways:
- Recognition of fungal and bacterial pathogens and immunity response

Members (sub-pathways included) (14): CEBIP, CERK1, LYP4, LYP6, Os01g0783800, Os01g0849100, Os03g0821900, Os07g0658300, RAC1, RBOHB, RLCK176, SODCC1, SODCC2, SPL11